hsa-miR-521
Homo sapiens, DIANA-TarBase

Experimentally supported targets (20):
- TMEM65 (transmembrane protein 65)
- NRP1 (neuropilin 1)
- HSP90B1 (heat shock protein 90 beta family member 1)
- PWWP3A (PWWP domain containing 3A, DNA repair factor)
- MYL9 (myosin light chain 9)
- STARD7 (StAR related lipid transfer domain containing 7)
- COL1A1 (collagen type I alpha 1 chain)
- RIN2 (Ras and Rab interactor 2)
- IDH2 (isocitrate dehydrogenase (NADP(+)) 2)
- NRAS (NRAS proto-oncogene, GTPase)
- HIPK3 (homeodomain interacting protein kinase 3)
- IPO9 (importin 9)
- BRD3 (bromodomain containing 3)
- BMP2K (BMP2 inducible kinase)
- HNRNPA2B1 (heterogeneous nuclear ribonucleoprotein A2/B1)
- ENC1 (ectodermal-neural cortex 1)
- MAPK1IP1L (mitogen-activated protein kinase 1 interacting protein 1 like)
- SRGAP1 (SLIT-ROBO Rho GTPase activating protein 1)
- DCBLD2 (discoidin, CUB and LCCL domain containing 2)
- SERPINE2 (serpin family E member 2)
